# protein FLX/FLXL
KEGG ortholog K27811
Symbol: FLX, FLL

Genes in model organisms:
* Arabidopsis thaliana (thale cress): AT1G55170, AT1G67170, AT2G30120, AT3G14750, AT5G61920
* Oryza sativa japonica (Japanese rice): 4328582, 4334576, 4336168, 4343340, 4351708
